Automatic matches of the figure's words to Homo sapiens gene names (unchecked): CASP9, CASP3, FADD

Caption: A In mammals, apoptotic effector caspase-3 cleaves of NF-κB members p65/Rel A, RelB, and c-Rel resulting in a comprehensive repression of both NF-κB signaling pathways, which is proposed to act as a self-protective mechanism to prevent overreactive innate immune responses. B In Drosophila, apoptosis mediates the proteolysis of DIF, the NF-κB of Toll pathway, resulting in the repression of Toll immune signaling, dependently of the effector caspases drICE and DCP-1.
Paper: Apoptotic caspase inhibits innate immune signaling by cleaving NF-κBs in both Mammals and Flies. Di Wu, et al. Cell Death Dis. 2022 Aug;13(8):731. PMC9402571, F6
Pathway figure: Models for the negative regulation of NFKB signaling pathways by caspase-3-mediated cleavage of NFKBs
